Type: protein
Organism: Homo sapiens

Targets:
1. [this protein] up-regulates the activity of CDC42 as a guanine nucleotide exchange factor. PMID 32203420
2. [this protein] up-regulates the activity of RAC1 as a guanine nucleotide exchange factor. PMID 32203420
3. [this protein] up-regulates the activity of RHOA as a guanine nucleotide exchange factor. PMID 32203420

Regulator: ARHGEF10
Identifier: O15013
Protein name: Rho guanine nucleotide exchange factor 10